Reaction: a proteinogenic amino acid + L-arginine = Xaa-Arg + H2O
Not balanced or not checked.
Compounds:
- a proteinogenic amino acid (MNXM1075; metacycM:Amino-Acids-20), C2H4NO2*, charge 0, SMILES [*][C@H]([NH3+])C(=O)[O-]
- L-arginine (MNXM739527; chebi:32682), C6H15N4O2, charge 1, SMILES NC(=[NH2+])NCCC[C@H]([NH3+])C(=O)[O-]
- Xaa-Arg (MNXM89123; chebi:10051), C8H16N5O3*, charge 0, SMILES [*][C@H](N)C(=O)N[C@@H](CCCNC(=N)N)C(=O)O
- H2O (WATER; mnx:WATER), H2O, charge 0, SMILES [H]O[H]

The same reaction in each source database:
- MetaCyc: a dipeptide with a C-terminal L-arginine + H2O => a proteinogenic amino acid + L-arginine
- ModelSEED: H2O + Dipeptides-With-C-Terminal-Arg = L-Arginine + Amino-Acids-20

Names: Xaa-Arg dipeptidase
EC numbers: 3.4.13.4 (Xaa-Arg dipeptidase)
Source identifiers: MetaCyc RXN-19941, ModelSEED rxn46042
MetaNetX MNXR186654
